# Hormone-sensitive lipase (gene LIPE, UniProt P16386, BMDBP01280)

Organism: Bos taurus
Type: enzyme
EC: 3.1.1.79, 3.1.1.23
General function: Lipid transport and metabolism
Specific function: In adipose tissue and heart, it primarily hydrolyzes stored triglycerides to free fatty acids, while in steroidogenic tissues, it principally converts cholesteryl esters to free cholesterol for steroid hormone production.

## Associated metabolites
Glycerol

## Pathways
Glycerolipid Metabolism (SMP0087230); Triacylglycerol degradation